SEC62 (SGD:S000006015)
GO-CAM causal activity model. Organism: Saccharomyces cerevisiae S288C.

Annotated activities:
- SEC62 acts in post-translational protein targeting to membrane, translocation [PMID 7758110]
- SEC62 has transmembrane protein transporter activity; input MF(ALPHA)1 [PMID 9252322]
Other statements:
- SEC62 (located in endoplasmic reticulum) [PMID 27831485]
- SEC62 (part of Sec62/Sec63 complex) [PMID 2000150]